Pathway figure: Metabolic Stress and Mitochondrial Dysfunction in Ataxia-Telangiectasia
Paper: Metabolic Stress and Mitochondrial Dysfunction in Ataxia-Telangiectasia. Goutham Narayanan Subramanian, et al. Antioxidants (Basel). 2022 Apr;11(4):653. PMC9032508, F6
Text mining of the figure suggests these Homo sapiens genes: C2, C3, LDHA
Text mining of the figure suggests these Mus musculus genes: C2, C3, Ldha

Caption: Triheptanoin, triglyceride of heptanoate replenishes the tricarboxylic acid (TCA) cycle via the propionyl–CoA carboxylase pathway. Following carboxylation, propionyl–CoA converts to succinyl–CoA. Further, heptanoate that enters the cell is metabolized into acetyl–CoA, which acts as an anaplerotic fuel for the synthesis of citric acid. Lactate produced by glycolysis is transported across the cell membrane by co-transport with protons and is mediated by monocarboxylate transporters (MCTs). Thus, triheptanoin can significantly enhance mitochondrial ATP production. 2 deoxy glucose (2DG), an inhibitory analogue of glucose, inhibits the glycolytic pathway causing metabolic stress to cells. A-T cells are hypersensitive to metabolic stress, which highlights the crucial role of ATM in mitochondrial metabolism and glucose homeostasis.
